vitamin E biosynthesis (tocopherols)

Organism: Arabidopsis thaliana
Source: AraCyc PMN 17

Reaction steps:
1. 3-(4-hydroxyphenyl)pyruvate + dioxygen => CO2 + homogentisate (EC 1.13.11.27; 4-HYDROXYPHENYLPYRUVATE-DIOXYGENASE-RXN)
   enzyme: 4-hydroxyphenylpyruvate dioxygenase, encoded by PDS1 (AT1G06570.1)
2. H+ + homogentisate + phytyl pyrophosphate => 2-methyl-6-phytyl-1,4-benzoquinol + CO2 + pyrophosphate (EC 2.5.1.115; RXN-2541)
   enzyme: homogentisate solanesyltransferase, encoded by PDS2 (AT3G11945); located in chloroplast envelope; evidence: PMID 16989822, 20400515. Note: This enzyme functions as a homogentisate prenyltransferase when expressed heterologously in membrane fractions of E.coli with an enzymatic activity of 5 pmol min^-1 mg^-1 protein [PMID 16989822]. This enzyme works best with homogentisate as a prenyl acceptor. Under initial experimental conditions, the protein seemed to have the highest activity with farnesyl diphosphate and geranylgeranyl diphosphate. However, the addition of of 0.12 mM n-dodecyl b-D-maltoside significantly increased the activity of the enzyme toward solanesyl diphosphate (SDP), most likely because this detergent solubilized the long chain SDP compound [PMID 16989822]. Based on studies of HST from Chlamydomonas reinhardtii, spinach, and Arabidopsis, a model for the mechanism of this enzyme has been proposed. It is hypothesized the HST binds to prenyl diphosphate in distinct manners to form at least two alternative complexes that go on to react differently with homogentisate and prenylate it prior to or after it becomes decarboxylated. It is also supposed that the larger SDPsubstrate binds tightly and preferentially in the mode that favors prenylation with decarboxylation. [PMID 20400515]. Overexpression of this HST enzyme in Arabidopsis plants causes increased accumuation of plastoquinone-9 and, surprisingly, tocochromanols (primarily α-tocopherol). While the former is likely due to the activity of HST with SDP, directly upstream of plastoquinone-9 biosynthesis, the effect of HST on tocopherol accumulation is hypothesized to be indirect [PMID 16989822].
   enzyme: homogentisate phytyltransferase, encoded by HPT1 (AT2G18950); located in chloroplast; evidence: PMID 11706191, 12586887. Note: Over-expression of AtHPT (the gene encoding homogentisate phytyltransferase) in leaves and seeds of Arabidopsis increased tocopherol level in both tissues. It indicates that HPT activity is limiting for tocopherol biosynthesis in Arabidopsis[PMID 12586887].
3. S-adenosyl-L-methionine + 2-methyl-6-phytyl-1,4-benzoquinol => H+ + 2,3-dimethyl-6-phytyl-1,4-benzoquinol + S-adenosyl-L-homocysteine (EC 2.1.1.295; RXN-2542)
   enzyme: 2-methyl-6-solanyl-1,4-benzoquinone methyltransferase, encoded by VTE3 (AT3G63410); located in chloroplast; evidence: PMID 14508009. Note: The vte3 mutant plants have a significant decrease in alpha and gamma-tocopherol content, and an increase of beta and delta-tocopherol content. It provided genetic evidence that the vte3 locus is responsible for the MPBQ methyltransferase activity and is involved in tocopherol biosynthesis. In addition, plastoquinone level is also significantly decreased in the vte3 mutants which indicates that vte3 is also involved in plastoquinone biosynthesis. Vte3 was expressed in E.coli and in-vitro assay demonstrated that it encodes the MPBQ/MSBQ methyltransferase and the enzyme uses both MPBQ and MSBQ as substrates.
4. 2,3-dimethyl-6-phytyl-1,4-benzoquinol => γ-tocopherol (EC 5.5.1.24; RXN-2543)
   enzyme: 2,3-dimethyl-6-phytyl-1,4-benzoquinone cyclase, encoded by VTE1 (AT4G32770); located in chloroplast; evidence: PMID 12213958. Note: Expressing of the vte1 cDNA in E.coli followed by enzyme assay demonstrated that vte1 encodes a tocopherol cyclase, and that both 2,3-dimethyl-6-phytyl-1,4-benzoquinone (DMPBQ) and 2,3-dimethyl-6-geranylgeranyl-1,4-benzoquinone (DMGBQ) are substrates. When DMGBQ is used as a substrate, gamma-tocotrienol is synthesized. All four forms of tocopherols are absent in the vte1 mutant plants indicates the enzyme also converts 2-methyl-6-phytyl-1,4-benzoquinone to delta-tocopherol. The vte1 encoded protein has a chloroplast transit peptide.
5. S-adenosyl-L-methionine + γ-tocopherol => H+ + S-adenosyl-L-homocysteine + α-tocopherol (EC 2.1.1.95; TOCOPHEROL-O-METHYLTRANSFERASE-RXN)
   enzyme: gamma-tocopherol methyltransferase, encoded by G-TMT (AT1G64970); located in chloroplast; evidence: PMID 9851934, 12492478. Note: Expressing the enzyme in E.coli confirmed its methylation activity with both gamma- and delta-tocopherols. Beta-tocopherol is not a substrate which indicates the enzyme specifically methylates the C-5 position of the aromatic ring. Over expressing in Arabidopsis seeds changed tocopherol composition (increased alpha-tocopherol) but not total content.
   enzyme: tocopherol C-methyltransferase, encoded by AT3G23300
6. 2-methyl-6-phytyl-1,4-benzoquinol => δ-tocopherol (EC 5.5.1.24; RXN-2561)
   enzyme: 2-methyl-6-phytyl-1,4-benzoquinone cyclase, encoded by VTE1 (AT4G32770); located in chloroplast; evidence: PMID 12213958. Note: Expressing of the vte1 cDNA in E.coli followed by enzyme assay demonstrated that vte1 encodes a tocopherol cyclase, and that both 2,3-dimethyl-6-phytyl-1,4-benzoquinone (DMPBQ) and 2,3-dimethyl-6-geranylgeranyl-1,4-benzoquinone (DMGBQ) are substrates. When DMGBQ is used as a substrate, gamma-tocotrienol is synthesized. All four forms of tocopherols are absent in the vte1 mutant plants indicates the enzyme also converts 2-methyl-6-phytyl-1,4-benzoquinone to delta-tocopherol. The vte1 encoded protein has a chloroplast transit peptide.
   follows step 2
7. S-adenosyl-L-methionine + δ-tocopherol => H+ + β-tocopherol + S-adenosyl-L-homocysteine (EC 2.1.1.95; RXN-2562)
   enzyme: delta-tocopherol methyltransferase, encoded by G-TMT (AT1G64970); located in chloroplast; evidence: PMID 9851934, 12492478. Note: Expressing the enzyme in E.coli confirmed its methylation activity with both gamma- and delta-tocopherols. Beta-tocopherol is not a substrate which indicates the enzyme specifically methylates the C-5 position of the aromatic ring. Over expressing in Arabidopsis seeds changed tocopherol composition (increased alpha-tocopherol) but not total content.
   enzyme: tocopherol C-methyltransferase, encoded by AT3G23300

Genes (7): PDS1, HST, HPT1, APG1, VTE1, G-TMT, AT3G23300

Identifier: PWY-1422
Pathway class: Vitamin Biosynthesis; Quinol and Quinone Biosynthesis
References: PMID 14508009, 12213958, 12897790, 17110122, 8827691

Summary:
Supporting evidence for this pathway in Arabidopsis thaliana col: This pathway is on the list of Common Viridiplantae Pathways (CVP) generated for the COMET project, which includes pathways that are thought to be present in all or most Viridiplantae species including algae. All UPP pathways are automatically imported into databases regardless of Pathologic predictions. Summary from MetaCyc: The term vitamin E (tocochromenols) is a collective term for the eight forms of tocotrienols and tocopherols, each existing as α, β, γ, and δ species. Structurally tocotrienols and tocopherols differ only in the degree of unsaturation of their side-chain. The tocotrienol chain comprises three trans-double bonds, whereas the tocopherol chain is fully saturated. In addition, the α, β, γ, and δ species of both compound groups vary in the methylation pattern of the chromanol ring [PMID 12897790]. Vitamin E compounds are synthesized only by photosynthetic organisms, although they are essential dietary components for animals (including humans), where they act primarily as antioxidants. Their presumed role in plants involve protection of chloroplast lipids and chlorophylls against oxidative damages. The tocotrienols are mostly found in monocots and a few dicots [PMID 17110122], whereas tocopherols are wider spread in the plant kingdom and dominate in the dicots [PMID 8827691]. The tocopherols include α-tocopherol, β-tocopherol, γ-tocopherol and δ-tocopherol, which differ only in the number and position of methyl groups on the chromanol ring. α-tocopherol has been shown to possess the highest vitamin E activity. The genes encoding all the of pathway enzymes have been cloned from Arabidopsis.
